# Scytalone dehydratase arp1 (gene ARP1, UniProt O14434, HMDBP13691); also called Conidial pigment biosynthesis oxidase arp1

Organism: Aspergillus fumigatus Af293
EC: 4.2.1.94
Specific function: Scytalone dehydratase; part of the gene cluster that mediates the biosynthesis of dihydroxynaphthalene (DHN)-melanin, a bluish-green pigment and a structural component of the conidial wall (PubMed:10515939, PubMed:19156203). The first step of the pathway is the production of the heptaketide naphtopyrone YWA1 by the polyketide synthase alb1 though condensation of acetyl-CoA with malonyl-CoA (PubMed:10515939). The naphtopyrone YWA1 is then converted to the pentaketide 1,3,6,8-tetrahydroxynaphthalene (1,3,6,8-THN) by the heptaketide hydrolyase ayg1 though chain-length shortening (PubMed:10515939). 1,3,6,8-THN is substrate of the hydroxynaphthalene reductase arp2 to yield scytalone (PubMed:10515939). The scytalone dehydratase arp1 then reduces scytalone to 1,3,8-THN (PubMed:10515939). 1,3,8-THN is also substrate of the hydroxynaphthalene reductase arp2 to yield vermelone (PubMed:10515939). Vermelone is further converted by the multicopper oxidase abr1 to 1,8-DHN (PubMed:10515939). Finally the laccase abr2 transforms 1,8-DHN to DHN-melanin (PubMed:10515939). DHN-melanin biosynthesis appears to be initiated in endosomes where early enzymes (abl1, ayg1, arp1 and arp2) localize, with exocytosis leading to melanin deposition on the cell surface where late enzymes (abr1 and abr2) localize (PubMed:26972005). DHN-melanin is an important structural component of the outer cell wall and is required for the presence of conidial surface hydrophobins (PubMed:19703288). DHN-melanin plays also a crucial role in fungal virulence, including a protective role against the host's immune defenses (PubMed:19156203, PubMed:20145078, PubMed:21747802, PubMed:21573171, PubMed:24818666). DHN-melanin protects also conidia against amoeba predation (PubMed:25684622).
Domains: Scytalone_dh (PF02982)

## Pathways
melanin biosynthesis

## Associated metabolites
Laccase

## Gene Ontology
Biological process: sporulation resulting in formation of a cellular spore; melanin biosynthetic process; pigment biosynthetic process; conidium formation
Cellular component: endosome
Molecular function: scytalone dehydratase activity

## References
PMID 16372009, PMID 9383199, PMID 10515939, PMID 19703288, PMID 19156203, PMID 20145078, PMID 21747802, PMID 21573171, PMID 24818666, PMID 25684622